HU protecting against DKD in this study
Hydroxyurea mitigates diabetic kidney disease through mTOR-S6K signaling pathway in STZ-induced diabetic mice. Wanying Cheng, et al. Front Cell Dev Biol. 2025;13(NA). PMC11794838, F9

Summary of HU protecting against DKD in this study. Hydroxyurea inhibits inflammation and apoptosis via mTOR-S6K pathway in diabetic kidney disease

Text mining of the figure suggests these Homo sapiens genes: IL6, ICAM1, VCAM1, BAX
